Target: CHEBI:166824+CHEBI:53000+HLA-DQA2+HLA-DRB1
Organism: Homo sapiens
Identifier: complex of CHEBI:166824_CHEBI:53000_P01906_P01911

Regulation collected from pathway and interaction resources:
1. LAG3 (Lymphocyte activation gene 3 protein) inhibits CHEBI:166824+CHEBI:53000+HLA-DQA2+HLA-DRB1 [SIGNOR; PMID 35413245]